PCSK5: pathway-derived functional interactions
Reactome functional interaction network. Organism: Homo sapiens.

PCSK5 acts on [catalysis] GPIHBP1, LPL, NGF.
PCSK5 is acted on by [activation] ANGPTL4.